# MAOB homodimer

Organism: Homo sapiens
Source: CORUM
Cell line: in vitro
Purification: x-ray crystallography
Reference: PMID 17915852

Monoamine oxidases A and B (MAO A and MAO B) are flavin adenine dinucleotide (FAD)-dependent enzymes that play a key role in the metabolism of neurotransmitters, including dopamine, serotonin, adrenaline, and noradrenaline, as well as in the inactivation of exogenous arylalkyl amines. These enzymes are localized on the outer mitochondrial membrane, where they catalyze the oxidative deamination of their respective substrates.

Subunits (1):
- MAOB (monoamine oxidase B): Amine oxidase [flavin-containing] B; 2 copies

Functions: mitochondrial outer membrane; dopamine catabolic process; serotonin catabolic process; hydrogen peroxide biosynthetic process
Drugs: Using enzyme activity experiments, it was shown that safinamide inhibits the activity of the MAOB homodimer (PMID: 17915852). Using enzyme activity experiments in MAOB from rat, it was shown that pargyline inhibits the activity of the MAOB homodimer (PMID: 6817759). Using enzyme activity experiments with human MAOB, it was shown that phenelzine inhibits the activity of the MAOB homodimer (PMID: 18426226). Using enzyme activity experiments with human MAOB, it was shown that selegiline inhibits the activity of the MAOB homodimer (PMID: 21377879). Using enzyme activity experiments with human MAOB, it was shown that tranylcypromine inhibits the activity of the MAOB homodimer (PMID: 15110846). Using enzyme activity experiments in MAOB from rat, it was shown that rasagiline inhibits the activity of the MAOB homodimer (PMID: 11159700).
